MNXR201095: reaction in the MetaNetX namespace

Reaction: a percarboxylic acid + H2O = H2O2 + a carboxylate
Not balanced or not checked.
Compounds:
- a percarboxylic acid (MNXM1135408; chebi:177878), CHO3*, charge 0, SMILES [*]C(=O)OO
- H2O (WATER; mnx:WATER), H2O, charge 0, SMILES [H]O[H]
- H2O2 (MNXM732620; chebi:16240), H2O2, charge 0, SMILES [H]OO[H]
- a carboxylate (MNXM739611; chebi:29067), CO2*, charge -1, SMILES [*]C(=O)[O-]

The same reaction in each source database:
- Rhea 68396: a percarboxylic acid + H2O = a carboxylate + H2O2 + H(+)
